# Deleted

Organism: Rattus norvegicus
Source: UbiBrowser, known E3 ligase substrates

E3 family: Other

Substrates (1):
- Tsc2 (TSC complex subunit 2): PMID 22199232
